Organism: Rattus norvegicus
Source: CORUM 5.0

Subunits:
Itga7
Itgb1
Ptk2

Complex: Itga7-Itgb11-Ptk2 complex